A drug

Properties:
- Formula: C19H21FN4
- Exact mass: 324.1750
- Mol weight: 324.39

Efficacy:
- Anti-inflammatory, H1 receptor antagonist

Targets:
- HRH1

Pathways of the targets:
- Neuroactive ligand-receptor interaction (hsa04080)
- Inflammatory mediator regulation of TRP channels (hsa04750)

Interactions:
- Drug interaction

Class:
- Anti-allergic agent
- DG01557  Histamine receptor antagonist
- DG01482  Histamine receptor H1 antagonist

This drug is Tecastemizole (USAN/INN).
KEGG drug D06021

Classification:
- Drug groups > Anti-allergic agent > DG01557  Histamine receptor antagonist > DG01482  Histamine receptor H1 antagonist
- Target-based classification of drugs > G Protein-coupled receptors > Rhodopsin family > Histamine > HRH1

Comment:
- Antihistamine used in the treatment of allergic rhinitis

Cross-references:
- CAS: 75970-99-9
- PubChem: 47207679
- LigandBox: D06021
